Fcgbp (MGI:MGI:2444336)
Organism: Mus musculus
Type: Gene Ontology causal activity model

Annotated activities:
- Fcgbp has no recorded biological process [no data found: GO_REF:0000015]
- Fcgbp has protein binding; input Muc2; occurs in intestine mucosa [physical interaction: PMID 19432394]
Other statements:
- Fcgbp (located in extracellular matrix (part of intestine mucosa)) [direct assay: PMID 19432394]